OGFOD2 (Homo sapiens): relations recorded in Comparative Toxicogenomics Database

OGFOD2 is affected by acrylamide [PMID 32763439]; bisphenol A [PMID 25047013, 33221593, 38074096]; cisplatin [PMID 27392435, 27594783]; copper(II) sulfate [PMID 19549813]; quercitrin [PMID 25193878]; sunitinib [PMID 31533062]; testosterone enanthate [PMID 17440010]; valproic acid [PMID 29154799].